A KEGG ortholog group

[Reactions catalysed]
Orthophosphate + Oxaloacetate <=> H2O + Phosphoenolpyruvate + CO2 (R00345)

[Pathways]
Pyruvate metabolism (map00620)
Methane metabolism (map00680)
Carbon fixation in photosynthetic organisms (map00710)
Carbon fixation pathways in prokaryotes (map00720)
Metabolic pathways (map01100)
Microbial metabolism in diverse environments (map01120)
Carbon metabolism (map01200)

[Modules]
CAM (Crassulacean acid metabolism), dark (M00168)
C4-dicarboxylic acid cycle, phosphoenolpyruvate carboxykinase type (M00170)
C4-dicarboxylic acid cycle, NAD - malic enzyme type (M00171)
C4-dicarboxylic acid cycle, NADP - malic enzyme type (M00172)
Reductive citrate cycle (Arnon-Buchanan cycle) (M00173)
Formaldehyde assimilation, serine pathway (M00346)
Dicarboxylate-hydroxybutyrate cycle (M00374)

[Functional classification]
Enzymes > 4. Lyases > 4.1  Carbon-carbon lyases > 4.1.1  Carboxy-lyases > 4.1.1.31  this ortholog

This ortholog is phosphoenolpyruvate carboxylase.
KEGG ortholog K01595
Symbol: ppc
EC: 4.1.1.31

[Genes in model organisms]
Arabidopsis thaliana (thale cress): PPC1, PPC4, PPC2, PPC3
Escherichia coli K-12 MG1655: ppc
Oryza sativa japonica (Japanese rice): 4325309, 4325531, 4326138, 4328859, 4345387, 4346699
Pseudomonas aeruginosa PAO1: ppc
Synechocystis sp. PCC 6803: ppc

[Cross-references]
COG: COG2352 COG1892
GO: 0008964

[References]
Sabe H et al. Molecular cloning of the phosphoenolpyruvate carboxylase gene, ppc, of Escherichia coli. Gene 31:279-83 (1984) PMID:6396163
Gregory AL et al. In vivo regulatory phosphorylation of the phosphoenolpyruvate carboxylase AtPPC1 in phosphate-starved Arabidopsis thaliana. Biochem J 420:57-65 (2009) doi:10.1042/BJ20082397
